Enzyme: exo-chitinase (reducing end)
EC 3.2.1.201
Class: Hydrolases > Glycosylases > Glycosidases, i.e. enzymes that hydrolyse O- and S-glycosyl compounds
Systematic name: (1->4)-2-acetamido-2-deoxy-beta-D-glucan diacetylchitobiohydrolase (reducing end)
Also called: chiA (gene name)

[Reaction]
Hydrolysis of N,N'-diacetylchitobiose from the reducing end of chitin and chitodextrins.

[Comment]
The enzyme hydrolyses the second glycosidic (1->4) linkage from reducing ends of chitin and chitodextrin molecules, liberating N,N'-diacetylchitobiose disaccharides. cf. EC 3.2.1.200, exo-chitinase (non-reducing end).

[History]
EC 3.2.1.201 created 2017

[References]
Hult EL et al. Molecular directionality in crystalline beta-chitin: hydrolysis by chitinases A and B from Serratia marcescens 2170. Biochem J 388:851-6 (2005) PMID:15717865
Nakagawa YS et al. Conversion of alpha-chitin substrates with varying particle size and crystallinity reveals substrate preferences of the chitinases and lytic polysaccharide monooxygenase of Serratia marcescens. J Agric Food Chem 61:11061-6 (2013) PMID:24168426
Gutierrez-Roman MI et al. Potentiation of the synergistic activities of chitinases ChiA, ChiB and ChiC from Serratia marcescens CFFSUR-B2 by chitobiase (Chb) and chitin binding protein (CBP). World J Microbiol Biotechnol 30:33-42 (2014) PMID:23824666
Brurberg MB et al. Comparative studies of chitinases A and B from Serratia marcescens. Microbiology 142 ( Pt 7):1581-9 (1996) PMID:8757722
